Protein: mekA
Species: Dictyostelium discoideum
Database: Gene Ontology annotations (dictyBase)
Regulator gene: DDB_G0269152, MAP kinase kinase

Targets (1):
- erkA (P42525), ERK subfamily protein kinase: target of protein kinase regulator activity, mutant phenotype, during or as part of chemotaxis to cAMP, PMID 12062087
